A compound

## Properties
- Formula: C86H172O12P2R2

## Reactions
- 2 2,3-Bis-(O-phytanyl)-sn-glycero-phospholipid + 4 S-Adenosyl-L-methionine + 2 Reduced acceptor <=> this compound + 4 L-Methionine + 4 5'-Deoxyadenosine + 2 Acceptor (R13130, EC 1.21.98.5)

This compound is Glycerol dibiphytanyl glycerol tetraether phospholipid.
KEGG compound C22636
Also called: GDGT

## Comment
- Generic compound in reaction hierarchy

## Cross-references
- PubChem: 497619995
